References for The Phenylene Ethynylene Pore-forming Antimicrobial (PEPA) Family (TC 1.D.23)

Yang, L., V.D. Gordon, D.R. Trinkle, N.W. Schmidt, M.A. Davis, C. DeVries, A. Som, J.E. Cronan, Jr, G.N. Tew, and G.C. Wong. (2008). Mechanism of a prototypical synthetic membrane-active antimicrobial: Efficient hole-punching via interaction with negative intrinsic curvature lipids. Proc. Natl. Acad. Sci. USA 105: 20595-20600.